Alad (MGI:MGI:96853)
Organism: Mus musculus
Type: Gene Ontology causal activity model

Annotated activities:
- Alad has identical protein binding; input Alad [physical interaction: PMID 11591653]
- Alad acts causally upstream of or within heme biosynthetic process [direct assay: PMID 14050799]
- Alad acts causally upstream of or within cellular response to interleukin-4 [direct assay: PMID 9798653]
- Alad has porphobilinogen synthase activity [direct assay: PMID 4959158]